Reaction: 3 S-adenosyl-L-homocysteine (MNXM1102167) + 3 H(+) (MNXM1) + Phosphatidylcholine (MNXM726694) = 3 S-adenosyl-L-methionine (MNXM1363767) + Phosphatidylethanolamine (MNXM162287)
Mass and charge balanced.

The same reaction in each source database:
- BiGG: 3 S-Adenosyl-L-homocysteine + 3 H+ + Phosphatidylcholine = 3 S-Adenosyl-L-methionine + Phosphatidylethanolamine
- BiGG: 3 H+ + 3 S-Adenosyl-L-homocysteine + Phosphatidylcholine = 3 S-Adenosyl-L-methionine + Phosphatidylethanolamine

Names: Phosphatidylethanolamine N-methyltransferase

Source identifiers: BiGG PETOHMm_cho, BiGG PETOHMr_cho
MetaNetX MNXR102502
